Kinetic measurements of one enzymatic reaction
Cavia porcellus: phosphoenolpyruvate carboxykinase (GTP) (EC 4.1.1.32). Source: Nucleotide specificity of pyruvate kinase and phosphoenolpyruvate carboxykinase (PMID 1009117).
  forward direction; tissue liver; rate law Michaelis-Menten; pH 7.4, 25 °C; concentration(Phosphoenolpyruvate) 0.0005 M, Vmax 1.767e-07 mol s^-1 g^-1, Km(XDP) 5.7e-05 M

Reaction: Phosphoenolpyruvate + CO2 + XDP <-> XTP + Oxaloacetate (SABIO-RK)